Inhibition, Cyclooxygenase activity
Key event 79, AOP-Wiki

Level of organisation: Molecular
Cell type: eukaryotic cell
Component: process prostaglandin-endoperoxide synthase activity (GO:0004666), object prostaglandin G/H synthase 1 (PR:000013427), action decreased
Component: process prostaglandin-endoperoxide synthase activity (GO:0004666), object prostaglandin G/H synthase 2 (PR:000013428), action decreased
Downstream events: Reduction, Prostaglandin E2 concentration; Reduced, Prostaglandins, ovary; Reduced, Prostaglandin F2alpha synthesis, ovary; Decreased, Prostaglandin F2alpha synthesis, ovary; Reduced, Prostaglandin E2 concentration, hypothalamus

Part of:
- Cyclooxygenase inhibition leading reproductive failure (AOP 28, as molecular initiating event)
- Cyclooxygenase inhibition leading to reproductive dysfunction (AOP 63, as molecular initiating event)
- Cyclooxygenase inhibition leading to reproductive dysfunction via inhibition of female spawning behavior (AOP 100, as molecular initiating event)
- Cyclooxygenase inhibition leading to reproductive dysfunction via inhibition of pheromone release (AOP 101, as molecular initiating event)
- Cyclooxygenase inhibition leading to reproductive dysfunction via interference with meiotic prophase I /metaphase I transition (AOP 102, as molecular initiating event)
- Cyclooxygenase inhibition leading to reproductive dysfunction via interference with spindle assembly checkpoint (AOP 103, as molecular initiating event)

How it works:
Prostaglandin-endoperoxide synthase (PTGS; KEGG ID E.C. 1.14.99.1; [1]) is an enzyme that has two catalytic sites. Cyclooxygenase site (COX) catalyzes conversion of arachidonic acid into endoperoxide prostaglandin G2 (Simmons et al., 2004). Peroxidase active site converts PGG2 to PGH2 (KEGG reactions 1599, 1590, [2]). PGH2 is a precursor for synthesis of other prostaglandins (e.g., PGEs, PGFs; [3]), prostacyclin and thromboxanes (Simmons et al., 2004; Botting and Botting 2011). Two of the COX isoforms (COX-1 and COX-2) encoded by two different genes (ptgs1 and ptgs2) are well characterized. Ptgs1 is typically expressed constitutively and is involved in maintenance of homeostatic functions. Ptgs2 is largely inducible (e.g., by inflammation, during discrete stages of gamete maturation etc.), but can also be constitutively expressed (e.g., kidney; Green et al, 2012). In mammals, COX-3 (a splice of COX-1) has also been identified (Chandrasekharan et al., 2002), but its function is not well characterized and it is not likely to have prostaglandin producing capacity (Bacchi et al., 2012).
Most COX inhibitors interfere with COX site via competitive inhibition (compete for active site with arachidonic acid), but some are capable of covalent modification of COX (Simmons et al., 2004; Willoughby et al., 2011). The inhibition of COX can lead to reduced efficiency of converting arachidonic acid to PGG2. Therefore inhibition of COX can decrease the rate of prostaglandin production (reviewed Simmons et al, 2004; Bacchi et al., 2012).

How it is measured or detected:
Multiple methods have been developed to investigate inhibition of COX activity - the cyclooxygenase (COX) reaction can be monitored by measurement of oxygen consumption, peroxidase co-substrate oxidation or prostaglandin (PG) detection (e.g., Jang and Pezzuto, 1997; Cuendet et al., 2006). Commercial kits from many suppliers deploying a variety of methods are available for purchase (e.g., Cayman Chemicals, Ann Arbor, MI). Repeatability and reproducibility of these commercial assays is well documented – the data generated by assays is reproducible and interassay variation is typically below 5%. The preparation of fish ovarian tissue for COX activity assay is described by Lister and Van der Kraak (2008).
- COX1 activity - US EPA ToxCast assay id: NVS_ENZ_oCOX1
- COX2 activity - US EPA ToxCast assay id: NVS_ENZ_oCOX2

Taxonomic applicability:
There is a high level of conservation of this molecular target (i.e., COX), as well as its function, especially across vertebrates (Havird et al., 2008, 2015), indicating that many vertebrate taxa may be susceptible to COX inhibition. Typically, teleost fish genomes contain more than one COX-1 and/or COX -2 gene, likely a result of genome duplication after divergence of teleosts from tetrapods (e.g., Ishikawa et al., 2007; Havird et al., 2015). In invertebrates, COX is found in most crustaceans, the majority of molluscs, but only in specific taxa/lineages within Cnidaria and Annelida. COX genes are not found in Hemichordata, Echinodermata, or Platyhelminthes. Insecta COX genes lack in homology, but may function as COX enzymes based on structural analyses (Havird et al., 2015).

References:
Bacchi, S., Palumbo, P., Sponta, A., & Coppolino, M. F. (2012). Clinical pharmacology of non-steroidal anti-inflammatory drugs: a review. Anti-Inflammatory & Anti-Allergy Agents in Medicinal Chemistry (Formerly Current Medicinal Chemistry-Anti-Inflammatory and Anti-Allergy Agents), 11(1), 52-64.
Botting, R. M., & Botting, J. H. (2011). C14 Non-steroidal anti-inflammatory drugs. In Principles of Immunopharmacology (pp. 573-584). Birkhäuser Basel.
Cao, H., Yu, R., Tao, Y., Nikolic, D., & van Breemen, R. B. (2011). Measurement of cyclooxygenase inhibition using liquid chromatography–tandem mass spectrometry. Journal of pharmaceutical and biomedical analysis, 54(1), 230-235.
Chandrasekharan, N. V., Dai, H., Roos, K. L. T., Evanson, N. K., Tomsik, J., Elton, T. S., & Simmons, D. L. (2002). COX-3, a cyclooxygenase-1 variant inhibited by acetaminophen and other analgesic/antipyretic drugs: cloning, structure, and expression. Proceedings of the National Academy of Sciences,99(21), 13926-13931.
Cuendet, M., Mesecar, A. D., DeWitt, D. L., & Pezzuto, J. M. (2006). An ELISA method to measure inhibition of the COX enzymes. Nature protocols,1(4), 1915-1921.
Green, T., Gonzalez, A. A., Mitchell, K. D., & Navar, L. G. (2012). The Complex Interplay between COX-2 and Angiotensin II in Regulating Kidney Function. Current opinion in nephrology and hypertension, 21(1), 7.
Havird, J. C., Kocot, K. M., Brannock, P. M., Cannon, J. T., Waits, D. S., Weese, D. A., ... & Halanych, K. M. (2015). Reconstruction of Cyclooxygenase Evolution in Animals Suggests Variable, Lineage-Specific Duplications, and Homologs with Low Sequence Identity. Journal of molecular evolution, 1-16.
Havird, J. C., Miyamoto, M. M., Choe, K. P., & Evans, D. H. (2008). Gene duplications and losses within the cyclooxygenase family of teleosts and other chordates. Molecular biology and evolution, 25(11), 2349-2359.
Ishikawa, T. O., Griffin, K. J., Banerjee, U., & Herschman, H. R. (2007). The zebrafish genome contains two inducible, functional cyclooxygenase-2 genes.Biochemical and biophysical research communications, 352(1), 181-187.
Jang, M. S., & Pezzuto, J. M. (1997). Assessment of cyclooxygenase inhibitors using in vitro assay systems. Methods in cell science, 19(1), 25-31.
Kristensen, D. M., Skalkam, M. L., Audouze, K., Lesné, L., Desdoits-Lethimonier, C., Frederiksen, H., ... & Leffers, H. (2011). Many putative endocrine disruptors inhibit prostaglandin synthesis. Environmental health perspectives, 119(4), 534-41.
Liedtke, A. J., Crews, B. C., Daniel, C. M., Blobaum, A. L., Kingsley, P. J., Ghebreselasie, K., & Marnett, L. J. (2012). Cyclooxygenase-1-selective inhibitors based on the (E)-2′-des-methyl-sulindac sulfide scaffold. Journal of medicinal chemistry, 55(5), 2287-2300.
Lister, A. L., & Van Der Kraak, G. (2008). An investigation into the role of prostaglandins in zebrafish oocyte maturation and ovulation. General and comparative endocrinology, 159(1), 46-57.
Simmons, D. L., Botting, R. M., & Hla, T. (2004). Cyclooxygenase isozymes: the biology of prostaglandin synthesis and inhibition. Pharmacological reviews,56(3), 387-437.
Willoughby, D. A., Moore, A. R., & Colville-Nash, P. R. (2000). COX-1, COX-2, and COX-3 and the future treatment of chronic inflammatory disease. The Lancet, 355(9204), 646-648.